Reaction: hydrogencarbonate [side 1] + 2,4-dinitrophenyl-S-glutathione [side 1] + 3,3',5'-triiodo-L-thyronine [side 2] = hydrogencarbonate [side 2] + 2,4-dinitrophenyl-S-glutathione [side 2] + 3,3',5'-triiodo-L-thyronine [side 1]
Mass and charge balanced. Transport between compartments.

The same reaction in each source database:
- BiGG: Bicarbonate [extracellular] + Reverse-triiodthyronine [cytosol] + S-glutathionyl-2-4-dinitrobenzene [extracellular] = Bicarbonate [cytosol] + Reverse-triiodthyronine [extracellular] + S-glutathionyl-2-4-dinitrobenzene [cytosol]
- VMH: Bicarbonate [cytosol] + 1-(S-Glutathionyl)-2,4-Dinitrobenzene [cytosol] + reverse-triiodthyronine [extracellular] => Bicarbonate [extracellular] + 1-(S-Glutathionyl)-2,4-Dinitrobenzene [extracellular] + reverse-triiodthyronine [cytosol]

Names: Resistance-Nodulation-Cell Division (RND)
EC numbers: 2.A.60.1.14
Source identifiers: BiGG r2213, VMH r2213
MetaNetX MNXR106110
